Pathway: lipoprotein biosynthesis (signal peptide cleavage)
Organism: Lactobacillus gasseri (strain ATCC 33323 / DSM 20243 / BCRC 14619 / CIP 102991 / JCM 1131 / KCTC 3163 / NCIMB 11718 / NCTC 13722 / AM63)

Class: Protein modification

Member: Lipoprotein signal peptidase, gene lspA (LGAS_1015), UniProt Q043I1, EC 3.4.23.36
  Release of signal peptides from bacterial membrane prolipoproteins. Hydrolyzes -Xaa-Yaa-Zaa-|-(S,diacylglyceryl)Cys-, in which Xaa is hydrophobic (preferably Leu), and Yaa (Ala or Ser) and Zaa (Gly or Ala) have small, neutral side chains.
  Location: Cell membrane; Multi-pass membrane protein
  Function: This protein specifically catalyzes the removal of signal peptides from prolipoproteins.
  Evidence for the pathway: by sequence model
